O(6)-benzyl-2'-deoxyguanosine
Homo sapiens, Comparative Toxicogenomics Database, MeSH C088636

Interactions in context:
- [O(6)-benzyl-2'-deoxyguanosine results in decreased activity of MGMT protein] which results in increased susceptibility to Carmustine (PMID 14506174)
- [O(6)-benzyl-2'-deoxyguanosine results in decreased activity of MGMT protein] which results in increased susceptibility to Temozolomide (PMID 14506174)
